Reaction: staphyloferrin A [side 1] = staphyloferrin A [side 2]
Mass and charge balanced. Transport between compartments.

The same reaction in each source database:
- BiGG: Staphyloferrin A [model boundary] = Staphyloferrin A [extracellular]
- BiGG: Staphyloferrin A [extracellular] = Staphyloferrin A [cytosol]

Names: EX stfrnA

Source identifiers: BiGG EX_stfrnA_e, BiGG STFRNAt
MetaNetX MNXR157120
